Ortholog: zinc finger protein DZIP1
KEGG ortholog K16470
Symbol: DZIP1

Diseases:
  Polycystic kidney disease (H00542)
  Spermatogenic failure (H01282)
  Mitral valve prolapse (H01868)

Functional classification:
  KEGG Orthology (KO) > Brite Hierarchies > Protein families: signaling and cellular processes > Cilium and associated proteins
  Cilium and associated proteins > Primary cilia and associated proteins > Other primary cilia associated proteins

Genes in model organisms:
  Homo sapiens (human): DZIP1L, DZIP1
  Mus musculus (house mouse): Dzip1, Dzip1l
  Drosophila melanogaster (fruit fly): DZIP1
  Rattus norvegicus (rat): Dzip1l, Dzip1
  Danio rerio (zebrafish): dzip1, dzip1l

References:
  Glazer AM et al. The Zn finger protein Iguana impacts Hedgehog signaling by promoting ciliogenesis. Dev Biol 337:148-56 (2010) doi:10.1016/j.ydbio.2009.10.025
  Moore FL et al. Identification of a novel gene, DZIP (DAZ-interacting protein), that encodes a protein that interacts with DAZ (deleted in azoospermia) and is expressed in embryonic stem cells and germ cells. Genomics 83:834-43 (2004) doi:10.1016/j.ygeno.2003.11.005
